artemisic acid
organism not stated, Comparative Toxicogenomics Database, MeSH C047721

Interactions in context:
- CEBPA protein inhibits the reaction [artemisic acid results in decreased expression of HMGCR mRNA] (PMID 23063590)
- CEBPA protein results in decreased susceptibility to artemisic acid (PMID 23063590)
